# The Magnesium Transporter1 (MagT1) Family (TC 1.A.76)

Transporter Classification Database family. Class 1: Channels/Pores; subclass 1.A: α-Type Channels.

Intracellular magnesium is abundant, highly regulated and plays an important role in biochemical functions. Unique mammalian Mg2+ transporters have been biochemically identified. Goytain and Quamme 2005 identified a Mg2+ transporter encoded by an implantation-associated protein precursor, IAP, that is regulated by magnesium. They designated this protein, MagT1. MagT1 is of 335 amino acids long and possesses five TMSs with an N-terminal cleavage site and a number of phosphorylation sites. Most MagT1 proteins have 3 or 4 TMSs, where the first TMS in the 4 TMS proteins is of low hydrophobicity, and can be seen in must members of the family. When expressed in Xenopus laevis oocytes, MagT1 mediates saturable Mg2+ uptake with a Michaelis constant of 0.23 mM. Transport of Mg2+ by MagT1 is rheogenic, voltage-dependent, and does not display time-dependent inactivation. Transport is specific to Mg2+ as other divalent cations do not evoke currents. Large external concentrations of some cations inhibited Mg2+ transport (Ni2+, Zn2+, Mn2+) in MagT1-expressing oocytes although Ca2+and Fe2+ were without effect (Goytain and Quamme 2005). MagT1 has an N-terminal thioredoxin domain (Trx family) of unknown function.

MagT1 and its homologues are called tumor suppressor candidate 3 genes and oligosaccharidyl transferase. They are found in various eukaryotes (animals, plants, fungi etc.). The identification of genetic changes and their functional consequences in patients with immunodeficiency revealed that magnesium and MAGT1 are key molecular players for T cell-mediated immune responses (Trapani et al. 2015). This led to the description of XMEN (X-linked immunodeficiency with magnesium defect, Epstein Barr Virus infection, and neoplasia) syndrome, for which Mg2+ supplementation has been shown to be beneficial. Similarly, the identification of a copy-number variation (CNV) leading to dysfunctional MAGT1 in a family with atypical ATRX syndrome and skin abnormalities, suggested that the MAGT1 defect is responsible for the cutaneous problems. Recent genetic investigations questioned the previously proposed role for MAGT1 in intellectual disability (Trapani et al. 2015). Expression levels of MAGT1 may be biomarkers for the diagnosis and prognosis of several types of cancer (Molee et al. 2015).

Zhou and Clapham 2009 identified two mammalian genes, MagT1 and TUSC3, catalyzing Mg2+ influx. MagT1 is universally expressed in all human tissues, and its expression level is up-regulated in low extracellular Mg2+. Knockdown of either MagT1 or TUSC3 protein lowered the total and free intracellular Mg2+ concentrations in mammalian cell lines. Morpholino knockdown of MagT1 and TUSC3 protein expression in zebrafish embryos resulted in early developmental arrest; excess Mg2+ or supplementation with mammalian mRNAs rescued these effects. Thus, MagT1 and TUSC3 are vertebrate plasma membrane Mg2+ transport systems (Zhou and Clapham 2009). Magnetic fields boost Mg2+ transport efficiency via MagT1 from PLLA bone scaffold (Yan et al. 2023), and transient water wires mediate selective proton transport in designed channel proteins such as MagT1 (Kratochvil et al. 2023).

The reaction catalyzed by MagT1 is:

Mg2+ (out) → Mg 2+ (in)